Ms4a2: innate immunity interactions
Curated in InnateDB. Organism: Mus musculus.

- Clock physically associates with Ms4a2 promoter (physical association; Ms4a2 DNA). chromatin immunoprecipitation assay, mast cell, bone marrow, PMID 24060274
- Gata1 transcriptionally up-regulates Ms4a2 (transcriptional regulation; Ms4a2 DNA). electrophoretic mobility supershift assay, mast cell, mast cell line, PMID 12496417
- Ms4a2 physically associates with Fyn (physical association; Ms4a2 DNA). anti bait coimmunoprecipitation, mast cell, bone marrow, PMID 12089510
- Ms4a2 physically associates with Inpp5d (physical association; Ms4a2 DNA). anti bait coimmunoprecipitation, mononuclear cell, bone marrow, PMID 16272347
- Ms4a2 physically associates with Lyn (physical association; Ms4a2 DNA). anti bait coimmunoprecipitation, mononuclear cell, bone marrow, PMID 15355979
- Ms4a2 physically associates with Lyn (physical association; Ms4a2 DNA). anti bait coimmunoprecipitation, mononuclear cell, bone marrow, PMID 16272347; anti bait coimmunoprecipitation, mast cell, bone marrow, PMID 12089510
- Ms4a2 physically associates with Lyn (physical association; Ms4a2 DNA). pull down, mononuclear cell, bone marrow, PMID 15355979
- Ms4a2 physically associates with Pik3r1 (physical association; Ms4a2 DNA, Pik3r1 DNA). pull down, mononuclear cell, bone marrow, PMID 15355979
- Ms4a2 physically associates with Ptpn11 (physical association; Ms4a2 DNA). pull down, mononuclear cell, bone marrow, PMID 15355979
- Ms4a2 physically associates with Ptpn6 (physical association; Ms4a2 DNA). pull down, mononuclear cell, bone marrow, PMID 15355979
- Ms4a2 physically associates with Yes1 (physical association; Ms4a2 DNA). coimmunoprecipitation, mast cell, mast cell line, PMID 1370575